Organism: Homo sapiens
Assembly: Homotetramer

Components:
RYR1 (Ryanodine receptor 1, UniProt P21817), 4 copies

Ligands: Calmodulin (P62158).; FKBP1A (P62942).; CACNA1S (Q13698).; TRDN (Q13061).; ASPH (Q12797).; Calcium ions (Ca+2) (CHEBI:29108).; ATP (CHEBI:15422). .; Magnesium ions (Mg+2) (CHEBI:18420).; S100A1 (P23297).; Homer-1b (Q86YM7-1)
Disease: Congenital fiber-type disproportion myopathy: A genetically heterogeneous disorder in which there is relative hypotrophy of type 1 muscle fibers compared to type 2 fibers on skeletal muscle biopsy. However, these findings are not specific and can be found in many different myopathic and neuropathic conditions.; Central core disease of muscle (CCD): Autosomal dominant congenital myopathy, but a severe autosomal recessive form also exists. Both clinical and histological variability is observed. Affected individuals typically display hypotonia and proximal muscle weakness in infancy, leading to the delay of motor milestones.; Multiminicore disease with external ophthalmoplegia (MMDO): Clinically heterogeneous neuromuscular disorder. General features include neonatal hypotonia, delayed motor development, and generalized muscle weakness and amyotrophy, which may progress slowly or remain stable.; Malignant hyperthermia [MONDO:0018493]: Autosomal dominant pharmacogenetic disorder of skeletal muscle and is one of the main causes of death due to anesthesia. In susceptible people, an MH episode can be triggered by all commonly used inhalational anesthetics such as halothane and by depolarizing muscle relaxants such as succinylcholine. The clinical features of the myopathy are hyperthermia, accelerated muscle metabolism, contractures, metabolic acidosis, tachycardia and death, if not treated with the postsynaptic muscle relaxant, dantrolene.
Rhea reactions: RHEA:29671
Reactome: R-HSA-2855211
Evidence: biological system reconstruction evidence based on orthology evidence used in manual assertion (ECO:0005544)
References: PMID 15276012, PMID 16084392, PMID 22822064, PMID 20961976, PMID 18003898

Complex: Ryanodine 1 complex
Complex Portal accession: CPX-3135
Also called: skeletal muscle ryanodine receptor complex; skeletal muscle-type ryanodine receptor complex; skeletal muscle calcium release channel complex; Type 1 ryanodine receptor complex

A large homotetrameric intracellular calcium channel predominantly of the skeletal muscle that is crucial for excitation-contraction (E-C) coupling. Following the depolarization of the transverse tubule (T-tubule) membrane, RyR1 opening releases Ca2+ stored in the sarcoplasmic reticulum (SR) into the myoplasm. This increase of cytoplasmic Ca2+ triggers the interaction of actin and myosin that causes contraction of the muscle fibers. Implicated in skeletal muscle development, ossification, dermatogenesis and cardiovascular development. Expressed in the brain, where it can mediate the NO-induced release of Ca2+ from intracellular stores in neurons. The E-C coupling involves the mechanical interaction between RyR1 in the SR and DHPR (also known as L-type Ca2+ channel, CPX-3192) in the T-tubule. There is some evidence to suggest that this happens through the direct physical interaction of the two channels. FKBP12 binds and co-purifies with RyR1, but the intrinsic isomerase activity is not essential for RyR effects. FKBP is believed to physically stabilize the coordinated gating of the four RyRs in one RyR homotetramer and may be involved in the physical coupling between RyR tetramers. RyR1 physically interacts with various other proteins, small molecules and ions that modulate its activity: Low Ca+2 concentration activates RyR1, by binding to specific high-affinity Ca+2 sites. High Ca+2 concentration inhibits RyR1, by binding to less specific low-affinity Ca+2 sites. S100A1 binds speciﬁcally to the puriﬁed RyR1 in a Ca2+ dependent manner, at regions overlapping with CaM binding sites, and enhances the open probability of RyR1 reconstituted in lipid bilayers. TRDN, ASPH, CACNA1S, Homer-1 and ATP stimulates RyR1 channel activity. Calmodulin with bound calcium inhibits the RYR1 channel activity, as is binding to magnesium ions (Mg+2).

Properties: The functional form of the Ryr1 calcium channel is a 30 S homotetramer of negatively charged and cooperatively coupled subunits of high molecular weight. There is in vitro evidence for homodimer and homotrimer formation, but no evidence for functional relevance of these complexes. MW (tetramer) = 2.2MDa The calcium release channel activity resides in the C-terminal region while the remaining part of the protein constitutes the foot structure spanning the junctional gap between the sarcoplasmic reticulum (SR) and the T-tubule. The basic architecture can be described as a mushroom, with a large cup representing ~80% of the volume located in the cytoplasm and the stalk crossing the membrane into the SR/ER lumen. The large cytoplasmic domain is the site of interactions with a large number of the modulators of channel activity. Specifically, the corners of the cytoplasmic area, also called clamps, are the sites of interactions with modulators. RyRs are arrayed in the SR and the clamps are likely to participate in intermolecular interactions with neighbouring RyRs. The large cytoplasmic domain is also the site of mutations that underlie the RyR channelopathies.

Gene Ontology: ryanodine-sensitive calcium-release channel activity (GO:0005219); calmodulin binding (GO:0005516); calcium ion transmembrane transport (GO:0070588); sarcoplasmic reticulum membrane (GO:0033017); calcium ion binding (GO:0005509); ryanodine receptor complex (GO:1990425)